TAS2R7: pathway-derived functional interactions
Reactome functional interaction network. Organism: Homo sapiens.

TAS2R7 is functionally linked, without direction, to [same complex, shared input] GNAI1, GNAI2, GNAI3, GNAT3, GNB1, GNG2.
TAS2R7 is functionally linked, without direction, to [same complex] GNB3, GNG13.
TAS2R7 is inhibited by (-) [inhibition] GPSM1, GPSM3.